Pathway figure: Key effector cells in radiation-induced lung injury
Paper: Radiation-induced lung injury: from mechanism to prognosis and drug therapy. Sheng Wang, et al. Radiat Oncol. 2025;20(NA). PMC11907960, F2
Candidate Homo sapiens genes, from OCR of the figure and alias matching: SMAD2, SMAD3, RHOA, MTOR

Caption: Key effector cells in radiation-induced lung injury. TGFβ is a key signaling pathway that drives the occurrence of radiation-induced lung injury, divided into classical and non classical pathways
